ARO10 (SGD:S000002788)
GO-CAM causal activity model. Organism: Saccharomyces cerevisiae S288C.

Annotated activities:
- ARO10 has carboxy-lyase activity [mutant phenotype: PMID 10753893]
- ARO10 acts in L-phenylalanine catabolic process [direct assay: PMID 12902239]
- ARO10 acts in L-leucine catabolic process [mutant phenotype: PMID 10753893]
- ARO10 acts in obsolete aromatic amino acid family catabolic process to alcohol via Ehrlich pathway [genetic interaction: PMID 12499363]
- ARO10 acts in L-methionine catabolic process [mutant phenotype: PMID 16423070]
- ARO10 acts in obsolete branched-chain amino acid catabolic process to alcohol via Ehrlich pathway [genetic interaction: PMID 12499363]
- ARO10 acts in L-tryptophan catabolic process [genetic interaction: PMID 12499363]
- ARO10 has phenylpyruvate decarboxylase activity [direct assay: PMID 21501384]
Other statements:
- ARO10 (located in cytoplasm) [high throughput direct assay: PMID 14562095]
- ARO10 (located in cytosol) [high throughput direct assay: PMID 26928762]